A proposed role of TDP biosynthesis and TDP-dependent enzymes in stress sensing and adaptation in plants
The upregulation of thiamine (vitamin B1) biosynthesis in Arabidopsis thaliana seedlings under salt and osmotic stress conditions is mediated by abscisic acid at the early stages of this stress response. Maria Rapala-Kozik, et al. BMC Plant Biol. 2012;12:2-2. PMC3261115, F9

A proposed role of TDP biosynthesis and TDP-dependent enzymes in stress sensing and adaptation in plants. Environmental stress damages the main TDP-dependent enzymes in plants (TK, PDH, KGDH, DXPS) causing them to function as sensors of these stimuli. The further propagation of stress sensing processes activates the expression of thiamine/TDP biosynthetic enzymes (THI1, THIC, TH1 and TPK) that are necessary for the regeneration of the TDP-dependent pathways such as the Calvin-Benson cycle (CBC), the pentose phosphate pathway (PPP), the tricarboxylic acid cycle (TCAC), and the isoprenoid phosphate biosynthesis pathway (IPP). This in turn facilitates the activation of certain defense mechanisms and the production of stress protecting molecules including thiamine which can function as an antioxidant or as a stress alarmone.
